Covalent Binding, Protein leads to Increased, secretion of proinflammatory mediators
Key event relationship 2649, AOP-Wiki
Upstream event: Covalent Binding, Protein
Downstream event: Increased, secretion of proinflammatory mediators

Taxa (evidence): human (high)
Life stages: All life stages (high)
Sex: Unspecific (high)

Part of:
- Covalent Binding, Protein, leading to Increase, Allergic Respiratory Hypersensitivity Response (AOP 39)

Description:
Covalent binding to proteins by electrophiles generates haptenated proteins which result in measurable increases in proinflammatory signaling molecules. As such, the induction and/or activation of a variety of proinflammatory mediators is a measurable result of stressors that covalently bind proteins.

Weight of evidence:
Evidence mostly from in vitro studies show that low molecular weight electrophiles are able, via protein-chemical conjugates, to generate cellular danger signals, including proinflammatory cytokines and oxidative stress.

Biological plausibility:
Multiple cell types in the lung and skin express the necessary pattern recognition receptors for this KER, including epithelial cells, endothelial cells, macrophages, fibroblasts, and dendritic cells. It is likely that different cell types are involved in the process.

Empirical evidence:
It has been demonstrated in lung cell lines, 3D human airway epithelial cell cultures, and human lung slices that exposure to haptens induces proinflammatory cytokine and chemokine (e.g. IL-1α, TNF-α, IL-6, IL-8, CCL2, CXCL1, CCL5, etc.) release. (Huang et al., 2013, Lauenstein et al., 2014, Verstraelen et al., 2009)
Exposure of reconstituted three-dimensional (3D) human airway epithelia (MulcilAir™) to respiratory sensitizers trimellitic anhydride (TMA) and methylene diphenyl diisocyanate (MDI) elevated the levels of proinflammatory cytokines and chemokines interleukin (IL)-6, IL-8, monocyte chemoattractant protein-1 (MCP-1)/chemokine ligand (CCL)2, growth regulated oncogene-a (GRO-a)/C-X-C motif (CX)CL1, and regulated on activation, normal T cell expressed and secreted (RANTES)/CCL5. (Huang et al., 2013) Similarly, typical respiratory sensitizers caused an elevation of proinflammatory cytokines IL-1a (TMA) and tumor necrosis factor (TNF)-a (glutaraldehyde) in precision-cut lung slices. (Lauenstein et al., 2014)
(Hur et al., 2009) found that toluene diisocyanate (TDI)-human serum albumin (HSA) conjugates increased reactive oxygen species (ROS) production in A549 cells. The significance of the Nrf2-Keap1 pathway in respiratory sensitization is not as extensively studied compared to skin sensitization, but in vitro data for a limited number of respiratory sensitizers showed that these are able to activate Nrf2-dependent genes both in airway and skin epithelium. (Emter et al., 2010, Natsch et al., 2013, Remy et al., 2014) Activation of Nrf2-Keap1 by skin sensitizers has been explained by covalent interaction of cysteine residues on Keap1 with cysteine-reactive chemicals, leading to Nrf2 association and transcriptional activation of genes. It is not fully understood how respiratory sensitizers activate this pathway. Although respiratory sensitizers are more likely to bind to hard nucleophiles such as lysine, (Enoch et al., 2010) in chemico studies show that cysteine binding occurs as well. (Lalko et al., 2011, 2013) Hence, Nrf2 activation may be a direct result of covalent interaction with cysteine residues or an indirect result of GSH depletion and an altered redox balance. The indirect activation of Nrf2-dependent genes was shown in THP-1 cells exposed to acid anhydrides, which had a preference to lysine in the direct peptide reactivity assay (DPRA) (Migdal et al., 2013); however, actual Nrf2 and heme oxygenase-1 proteins accumulated only minimally in the cells.

Uncertainties and inconsistencies:
Both qualitative and quantitative characterization of inflammatory pathway activation in response to haptenation remains an area of investigation for sensitization.
Respiratory Sensitizers
To elucidate which pathways respiratory sensitizers regulate, in vitro DNA microarray studies were performed in different human lung cell lines exposed to a limited set of respiratory sensitizers. These studies were not able to identify specific molecular pathways that were regulated by respiratory sensitizers. They could identify activation of genes, related to innate immune response. In human alveolar epithelial cells (A549 cell line), for example, genes encoding for TLR2, TNF-a, IL-1 receptor, and cytokine signaling pathways were upregulated by hexamethylene diisocyanate (HDI) and TMA. (Verstraelen et al., 2009) NLRP3 has been demonstrated to be important in respiratory sensitization by proteins, (Besnard et al., 2012) but the involvement in the induction of respiratory sensitization by low-molecular-weight chemicals is unknown. In human keratinocytes, the respiratory sensitizers MDI and TMA failed to elevate intracellular proinflammatory IL-18 levels. (Corsini et al., 2009) Conflicting reports as to whether IL-18 is associated with a Th1 or Th2 immune response hamper interpretation of this result.
Additionally, the canonical phosphatase and tensin homolog (PTEN)-signaling pathway might be relevant for respiratory sensitization. (Verstraelen et al., 2009) This pathway regulates cell survival signaling pathways and plays a protective role in the pathogenesis of asthma. (Kwak et al., 2003) In a mouse model of TDI-induced asthma, the PTEN pathway was shown to play a protective role in asthma pathogenesis, because it was involved in the regulation of IL-17 induction and NF-kB activation. (Kim et al., 2007) A more recent in vitro study showed that the PTEN pathway was not consistently induced by all respiratory sensitizers, since maleic anhydride and 7-aminocephalosporanic acid failed to induce this pathway but another diisocyanate, HDI, did. (Remy et al., 2014)
There is some evidence to support the hypothesis that the binding behavior of respiratory sensitizers is related to the eventual Th2-skewed immune response, with binding to lysine on serum albumin in particular, as well as secretion of type 2 cytokines, being associated with known respiratory sensitizers. (Hopkins et al., 2005) The biological hypothesis that lysine is the primary nucleophile responsible for respiratory sensitization is supported by the preference for harder electrophiles compared with those that cause skin sensitization (lysine is a harder nucleophile than cysteine). (Enoch et al., 2010) This is evidenced by the difference in the coverage of the various mechanistic domains that show typical respiratory sensitizers to be chemicals acting via the acylation and Schiff base mechanisms rather than Michael addition (a significantly important mechanism for skin sensitization). Structure/activity analysis has shown the importance of electrophilicity and protein crosslinking for respiratory sensitization for low-molecular-weight organic chemicals. (Hopkins et al., 2005, Agius et al., 1991, 1994, Seed and Agius, 2010, 2017)
One proposed explanation (Kimber et al., 2018) for the association between peptide selectivity and deviation between respiratory and dermal sensitization is based on the observation that respiratory sensitizers, in a co-culture including both U937 cells and serum, preferentially react with serum proteins such as albumin, which has a high number of lysine residues. This behavior was observed for TMA, fluorescein isothiocyanate (FITC), and dinitrobenzenesulfonyl chloride (DNBSCl). Concordantly, skin sensitizers dinitrochlorobenzene (DNCB), dinitrofluorobenzene (DNFB) preferentially bound to cellular proteins in the same co-culture. (Hopkins et al., 2005) This is corroborated by the observation that serum albumin is a major target protein of the respiratory sensitizer hexahydropthalic anhydride in humans. (Johannesson et al., 2001) Further, this is a reasonable hypothesis for the biological mechanism of deviation between skin and respiratory sensitizers, particularly in the case of dermal exposure, as the distribution of antigen formation of chemical allergens in the in vitro model system segregates with the type (Th1- or Th2-activating) of cytokines secreted from activated lymph node cells in an in vivo mouse model.

Known modulating factors:
Modulating Factor (MF) | MF Specification | Effect(s) on the KER | Reference(s)
| | |
Respiratory sensitizers without intrinsic electrophilic activity have been observed, and this is attributed to in situ generation of electrophilic activity. Pre-haptens and pro-haptens are converted from inactive molecules into active electrophiles by UV light and metabolic enzymes, respectively. (Aptula et al., 2007) Therefore incerases or decreases in UV exposure or metabolic gene expression can affect the downstream KEs.
(Taylor et al, 2020) found that single nucleotide polymorphisms (SNPs) in genes regulating inflammation, calcium regulation and endothelial function, and serine/threonine protein kinsase signaling were associated with differences in plasma and urine levels of two known haptens (1,6-hexamethylene diisocyanate monomer and 1,6-hexamethylene diisocyanate isocyanurate) following occupational exposure. This suggests a genetic component of inter-individual variation that could influence susceptibility for downstream KEs.

Time scale:
Haptenation is essentially instantaneous, and in order to protect the in vivo organism from further damage, local cellular responses to induce inflammation to haptens are rapid. As a result, relevant in vitro readouts to detect proinflammatory mediators (e.g. cytokine/chemokine secretion, redox responses) may be quantifiable within minutes to a few hours, but sensitivity and precision vary based on the assay detection method. Haptenated peptides generated in vitro can be quantified after 15 minutes. (Hettick, et al., 2009) Cellular assay protocols commonly quantify inflammatory secretion 24 – 48 hours after exposure.

Taxonomic applicability:
Covalent protein binding leading to increased secretion of proinflammatory molecules is not limited to a specific sex or age.

References:
AGIUS, R. M., ELTON, R. A., SAWYER, L. & TAYLOR, P. 1994. Occupational asthma and the chemical properties of low molecular weight organic substances. Occup Med (Lond), 44, 34-6.
AGIUS, R. M., NEE, J., MCGOVERN, B. & ROBERTSON, A. 1991. Structure activity hypotheses in occupational asthma caused by low molecular weight substances. Ann Occup Hyg, 35, 129-37.
APTULA, A. O., ROBERTS, D. W. & PEASE, C. K. 2007. Haptens, prohaptens and prehaptens, or electrophiles and proelectrophiles. Contact Dermatitis, 56, 54-56.
BESNARD, A. G., TOGBE, D., COUILLIN, I., TAN, Z., ZHENG, S. G., ERARD, F., LE BERT, M., QUESNIAUX, V. & RYFFEL, B. 2012. Inflammasome-IL-1-Th17 response in allergic lung inflammation. J Mol Cell Biol, 4, 3-10.
CORSINI, E., MITJANS, M., GALBIATI, V., LUCCHI, L., GALLI, C. L. & MARINOVICH, M. 2009. Use of IL-18 production in a human keratinocyte cell line to discriminate contact sensitizers from irritants and low molecular weight respiratory allergens. Toxicol In Vitro, 23, 789-96.
EMTER, R., ELLIS, G. & NATSCH, A. 2010. Performance of a novel keratinocyte-based reporter cell line to screen skin sensitizers in vitro. Toxicol Appl Pharmacol, 245, 281-90.
ENOCH, S. J., ROBERTS, D. W. & CRONIN, M. T. 2010. Mechanistic category formation for the prediction of respiratory sensitization. Chem Res Toxicol, 23, 1547-55.
HETTICK, J.M., RUWONA, T.B. & SIEGEL, P.D. 2009. Structural elucidation of isocyanate-peptide adducts using tandem mass spectrometry. J Am Soc Mass Spectrom 20, 1567–1575.
HUANG, S., WISZNIEWSKI, L., CONSTANT, S. & ROGGEN, E. 2013. Potential of in vitro reconstituted 3D human airway epithelia (MucilAir™) to assess respiratory sensitizers. Toxicol In Vitro, 27, 1151-6.
HUR, G. Y., KIM, S. H., PARK, S. M., YE, Y. M., KIM, C. W., JANG, A. S., PARK, C. S., HONG, C. S. & PARK, H. S. 2009. Tissue transglutaminase can be involved in airway inflammation of toluene diisocyanate-induced occupational asthma. J Clin Immunol, 29, 786-94.
JOHANNESSON, G., ROSQVIST, S., LINDH, C. H., WELINDER, H. & JÖNSSON, B. A. 2001. Serum albumins are the major site for in vivo formation of hapten-carrier protein adducts in plasma from humans and guinea-pigs exposed to type-1 allergy inducing hexahydrophthalic anhydride. Clin Exp Allergy, 31, 1021-30.
KIM, S. R., LEE, K. S., PARK, S. J., MIN, K. H., LEE, K. Y., CHOE, Y. H., LEE, Y. R., KIM, J. S., HONG, S. J. & LEE, Y. C. 2007. PTEN down-regulates IL-17 expression in a murine model of toluene diisocyanate-induced airway disease. J Immunol, 179, 6820-9.
KIMBER, I., POOLE, A. & BASKETTER, D. A. 2018. Skin and respiratory chemical allergy: confluence and divergence in a hybrid adverse outcome pathway. Toxicol Res (Camb), 7, 586-605.
KWAK, Y. G., SONG, C. H., YI, H. K., HWANG, P. H., KIM, J. S., LEE, K. S. & LEE, Y. C. 2003. Involvement of PTEN in airway hyperresponsiveness and inflammation in bronchial asthma. J Clin Invest, 111, 1083-92.
LALKO, J. F., KIMBER, I., DEARMAN, R. J., API, A. M. & GERBERICK, G. F. 2013. The selective peptide reactivity of chemical respiratory allergens under competitive and non-competitive conditions. J Immunotoxicol, 10, 292-301.
LALKO, J. F., KIMBER, I., DEARMAN, R. J., GERBERICK, G. F., SARLO, K. & API, A. M. 2011. Chemical reactivity measurements: potential for characterization of respiratory chemical allergens. Toxicol In Vitro, 25, 433-45.
LAUENSTEIN, L., SWITALLA, S., PRENZLER, F., SEEHASE, S., PFENNIG, O., FÖRSTER, C., FIEGUTH, H., BRAUN, A. & SEWALD, K. 2014. Assessment of immunotoxicity induced by chemicals in human precision-cut lung slices (PCLS). Toxicol In Vitro, 28, 588-99.
NATSCH, A., RYAN, C. A., FOERTSCH, L., EMTER, R., JAWORSKA, J., GERBERICK, F. & KERN, P. 2013. A dataset on 145 chemicals tested in alternative assays for skin sensitization undergoing prevalidation. J Appl Toxicol, 33, 1337-52.
REMY, S., VERSTRAELEN, S., VAN DEN HEUVEL, R., NELISSEN, I., LAMBRECHTS, N., HOOYBERGHS, J. & SCHOETERS, G. 2014. Gene expressions changes in bronchial epithelial cells: markers for respiratory sensitizers and exploration of the NRF2 pathway. Toxicol In Vitro, 28, 209-17.
SEED, M. & AGIUS, R. 2010. Further validation of computer-based prediction of chemical asthma hazard. Occup Med (Lond), 60, 115-20.
SEED, M. J. & AGIUS, R. M. 2017. Progress with Structure-Activity Relationship modelling of occupational chemical respiratory sensitizers. Curr Opin Allergy Clin Immunol, 17, 64-71.
TAYLOR, L. W., FRENCH, J. E., ROBBINS, Z. G., BOYER, J. C. & NYLANDER-FRENCH, L. A. 2020. Influence of Genetic Variance on Biomarker Levels After Occupational Exposure to 1,6-Hexamethylene Diisocyanate Monomer and 1,6-Hexamethylene Diisocyanate Isocyanurate. Front Genet, 11, 836.
VERSTRAELEN, S., NELISSEN, I., HOOYBERGHS, J., WITTERS, H., SCHOETERS, G., VAN CAUWENBERGE, P. & VAN DEN HEUVEL, R. 2009. Gene profiles of a human alveolar epithelial cell line after in vitro exposure to respiratory (non-)sensitizing chemicals: identification of discriminating genetic markers and pathway analysis. Toxicol Lett, 185, 16-22.